Regulon: LiuR regulon
Organism: Brucella melitensis 16M
Source: RegPrecise 3
Regulator type: Transcription factor
Regulation mode: repressor
Size: 20 genes in 10 operons
Method: comparative genomics reconstruction; positions are relative to the first gene's start codon
Biological process: Branched-chain amino acid degradation
Regulator family: MerR
Regulator locus tag: BMEII0467, BMEI0808
Regulog: LiuR - Rhizobiales

Regulated operons:
- SMc00041. Site: TATTACGTAAACGTAAGA at 37 (score 5). Genes: SMc00041 (BMEI1371): hypothetical protein.
- acdH2-echH. Site: ATTGACGTTTACGTAATA at -112 (score 5.8). Genes: acdH2 (BMEI1521): Acyl-CoA dehydrogenase (EC 1.3.99.3); echH (BMEI1522): Enoyl-CoA hydratase (EC 4.2.1.17).
- PF03060. Site: TATTACGTTTACGGAAAC at 10 (score 5.5). Genes: PF03060 (BMEII0460): Dioxygenases related to 2-nitropropane dioxygenase.
- mdh-sucC-sucD-sucA-sucB. Site: TCTTACGTTTACGTAAGA at -179 (score 6). Genes: mdh (BMEI0137): Malate dehydrogenase (EC 1.1.1.37); sucC (BMEI0138): Succinyl-CoA ligase [ADP-forming] beta chain (EC 6.2.1.5); sucD (BMEI0139): Succinyl-CoA ligase [ADP-forming] alpha chain (EC 6.2.1.5); sucA (BMEI0140): 2-oxoglutarate dehydrogenase E1 component (EC 1.2.4.2); sucB (BMEI0141): Dihydrolipoamide succinyltransferase component (E2) of 2-oxoglutarate dehydrogenase complex (EC 2.3.1.61).
- etfB-etfA-BMEI0098-hbdA. Site: ATTGACGTGCACGTCAAC at -176 (score 5.3). Genes: etfB (BMEI0096): Electron transfer flavoprotein, beta subunit; etfA (BMEI0097): Electron transfer flavoprotein, alpha subunit; BMEI0098: hypothetical protein; hbdA (BMEI0099): 3-hydroxybutyryl-CoA dehydrogenase (EC 1.1.1.157).
- BMEI0304. Site: ATTTACCTTTACGTAAAT at -84 (score 5.4). Genes: BMEI0304: Hypothetical Cytosolic Protein.
- PF09917. Sites: GTTTACGTTTACGTTTGC at -154 (score 5.2); GTTTACGTTTGCGTAAGC at -148 (score 5.5). Genes: PF09917 (BMEI1315): Protein of unknown function, PF09917.
- etfD. Sites: TTTGACGTTTACGTTAAG at -244 (score 6); GTTTACGTTAAGGTAAAA at -238 (score 5.3). Genes: etfD (BMEI1320): Electron transfer flavoprotein-ubiquinone oxidoreductase (EC 1.5.5.1).
- acdH-acdA-acdB. Sites: TTTGACGTTTACGGAAAC at -193 (score 6.1); GTTTACGGAAACGTCAAA at -187 (score 4.6). Genes: acdH (BMEII0495): Acyl-CoA dehydrogenase (EC 1.3.99.3); acdA (BMEII0496): 3-ketoacyl-CoA thiolase (EC 2.3.1.16) @ Acetyl-CoA acetyltransferase (EC 2.3.1.9); acdB (BMEII0497): Enoyl-CoA hydratase [isoleucine degradation] (EC 4.2.1.17) / 3-hydroxyacyl-CoA dehydrogenase (EC 1.1.1.35) / 3-hydroxybutyryl-CoA epimerase (EC 5.1.2.3).
- liuR1. Site: ATTGACTTTTACGTAAAT at -65 (score 5.3). Genes: liuR1 (BMEI0808): Predicted transcriptional regulator LiuR of leucine degradation pathway, MerR family.
